Organism: Homo sapiens
Source: UbiBrowser, known E3 ligase substrates

Substrates (7):
- ATRN (attractin): PMID 24658274
- CHEK1 (checkpoint kinase 1): PMID 19716789
- ERO1A (endoplasmic reticulum oxidoreductase 1 alpha): PMID 27855403
- IRF3 (interferon regulatory factor 3): PMID 31308089
- RIOK1 (RIO kinase 1): PMID 29384474
- RNASET2 (ribonuclease T2): PMID 33767133
- TFRC (transferrin receptor): PMID 24658274

E3 family: F-box
E3 ubiquitin ligase: FBXO6 (F-box protein 6)
